BRD1 (bromodomain containing 1)
Signalling relations curated in SPIKE. Organism: Homo sapiens.

Member of: ING5-MYST3 (complex); ING6-MYST4 (complex)
Interacts with: VIM (IP) [PMID 16169070]; CEP126 (Y2H) [PMID 16169070, 17145710]; ZNF512B (Y2H) [PMID 15231748]